xanthan biosynthesis

Source: MetaCyc pathway diagram

Identifier: PWY-6655

Processes:
1. di-trans,octa-cis-undecaprenyl phosphate + UDP-α-D-glucose => α-D-glucopyranosyl-diphosphoundecaprenol + UMP
   catalysed by: AceA; WcaJ [plasma membrane]; GumD
2. α-D-glucopyranosyl-diphosphoundecaprenol + UDP-α-D-glucose => H+ + β-D-glucosyl-(1,4)-α-D-glucosyl-diphosphoundecaprenol + UDP
   catalysed by: GumM; AceB
3. β-D-glucosyl-(1,4)-α-D-glucosyl-diphosphoundecaprenol + GDP-α-D-mannose => GDP + α-D-Man-(1→3)-β-D-Glc-(1→4)-α-D-Glc-1-diphospho-ditrans,octacis-undecaprenol + H+
   catalysed by: GumH; AceC
4. UDP-α-D-glucuronate + α-D-Man-(1→3)-β-D-Glc-(1→4)-α-D-Glc-1-diphospho-ditrans,octacis-undecaprenol => UDP + β-D-GlcA-(1→2)-α-D-Man-(1→3)-β-D-Glc-(1→4)-α-D-Glc-1-diphospho-ditrans,octacis-undecaprenol + H+
   catalysed by: GumK
5. GDP-α-D-mannose + β-D-GlcA-(1→2)-α-D-Man-(1→3)-β-D-Glc-(1→4)-α-D-Glc-1-diphospho-ditrans,octacis-undecaprenol => GDP + H+ + D-Man-β-(1→4)-GlcA-β-(1→2)-D-Man-α-(1→3)-D-Glc-β-(1→4)-D-Glc-α-1-diphospho-ditrans,octacis-undecaprenol
   catalysed by: GumI
6. D-Man-β-(1→4)-GlcA-β-(1→2)-D-Man-α-(1→3)-D-Glc-β-(1→4)-D-Glc-α-1-diphospho-ditrans,octacis-undecaprenol + acetyl-CoA => D-Man-β-(1→4)-GlcA-β-(1→2)-6-O-acetyl-D-Man-α-(1→3)-D-Glc-β-(1→4)-D-Glc-α-1-diphospho-ditrans,octacis-undecaprenol + coenzyme A
   catalysed by: GumF
7. D-Man-β-(1→4)-GlcA-β-(1→2)-6-O-acetyl-D-Man-α-(1→3)-D-Glc-β-(1→4)-D-Glc-α-1-diphospho-ditrans,octacis-undecaprenol + phosphoenolpyruvate => phosphate + 4,6-CH3(COO-)C-D-Man-β-(1→4)-GlcA-β-(1→2)-6-O-acetyl-D-Man-α-(1→3)-D-Glc-β-(1→4)-D-Glc-α-1-diphospho-ditrans,octacis-undecaprenol
   catalysed by: GumL
8. 4,6-CH3(COO-)C-D-Man-β-(1→4)-GlcA-β-(1→2)-6-O-acetyl-D-Man-α-(1→3)-D-Glc-β-(1→4)-D-Glc-α-1-diphospho-ditrans,octacis-undecaprenol => xanthan + di-trans,octa-cis-undecaprenyl diphosphate
9. D-Man-β-(1→4)-GlcA-β-(1→2)-6-O-acetyl-D-Man-α-(1→3)-D-Glc-β-(1→4)-D-Glc-α-1-diphospho-ditrans,octacis-undecaprenol + acetyl-CoA => coenzyme A + 6-O-acetyl-β-D-mannosyl-(1,4)-β-D-glucoronate-(1,2)-α-N-acetyl-D-mannosyl-(1,3)-β-D-glucosyl-(1,4)-α-D-glucosyl-diphosphoundecaprenol
   catalysed by: GumG
10. 6-O-acetyl-β-D-mannosyl-(1,4)-β-D-glucoronate-(1,2)-α-N-acetyl-D-mannosyl-(1,3)-β-D-glucosyl-(1,4)-α-D-glucosyl-diphosphoundecaprenol => xanthan + di-trans,octa-cis-undecaprenyl diphosphate
